Relations of Homo sapiens RARB in Comparative Toxicogenomics Database, through Pathway Commons
Pathway Commons computed the links between genes from records about chemicals. Many just mean that two genes share a chemical or a treatment in the cited papers.

RARB controls expression of NR4A1 [PMID 21319187]; SLC10A1; VEGFA [PMID 17170094].
RARB has its expression controlled by AKT1 [PMID 16417524, 16613989]; CSF3 [PMID 27737899]; NOG [PMID 27188386]; NR2F1 [PMID 12839938]; PPARG [PMID 12839938]; PRAM1; SUMO1 [PMID 24819975]; TRIM16 [PMID 16636064].
RARB has its state changed by ALDH1A1 [PMID 15958702, 15959780, 16740727, 17079450, 17387344, 27793605 and 1 more]; ALDH1A2 [PMID 10862743, 12547725, 15958702, 15959780, 16166285, 16368932 and 9 more]; ALDH1A3 [PMID 15958702, 15959780, 16207763, 16740727, 16836633, 17079450 and 6 more]; CES1 [PMID 15959780, 18499340]; CYP1A1 [PMID 15720144, 20426865]; CYP1B1 [PMID 15720144, 15958554, 20426865]; CYP26A1 [PMID 15958702, 15959780, 16740727, 17079450, 17387344, 18059332 and 1 more]; CYP26B1 [PMID 15958702, 15959780, 16740727, 17079450, 17387344, 29379198 and 1 more]; HCAR2 [PMID 15958702, 15959780, 16386710, 16740727, 17079450, 17387344 and 1 more]; HCAR3 [PMID 15958702, 15959780, 16386710, 16740727, 17079450, 17387344 and 1 more]; HMOX1 [PMID 15958702, 15959780, 16740727, 17079450, 17387344, 21660147 and 1 more]; PPARG [PMID 15958702, 15959780, 16740727, 17079450, 17387344, 31195007]; PTGDS [PMID 15958702, 15959780, 16386710, 16740727, 17079450, 17387344 and 1 more]; PTGS1 [PMID 15958702, 15959780, 16386710, 16740727, 17079450, 17387344 and 1 more]; RDH10 [PMID 15958702, 15959780, 16740727, 16982809, 17079450, 17387344 and 1 more]; SDR16C5 [PMID 15958702, 15959780, 16740727, 17079450, 17387344, 27793605 and 1 more].
RARB is affected by (+)-catechin [PMID 16037419]; (-)-epigallocatechin 3-gallate [PMID 14633667, 16037419]; 15-deoxy-delta(12,14)-prostaglandin J2 [PMID 12839938, 15254749]; 17beta-estradiol [PMID 22082530, 23436777]; 17beta-hydroxy-5alpha-androstan-3-one [PMID 29581250]; 2,2-(2-Chlorophenyl-4'-chlorophenyl)-1,1-dichloroethene; 2,3,7,8-tetrachlorodibenzodioxine [PMID 12377990, 15345368, 24058054]; 2-bromohexadecanoic acid [PMID 30076181]; 4,4'-sulfonyldiphenol [PMID 27685785, 30951980, 31601247]; 4-hydroxynon-2-enal [PMID 12419474]; 4-hydroxyphenyl retinamide [PMID 15375546, 21319187, 28973697]; 5-aza-2'-deoxycytidine [PMID 15959780, 16832676, 17079450, 17961338, 18852534, 19524134 and 1 more]; 8'-apo-beta,psi-caroten-8'-al [PMID 17034753]; 9-cis-retinoic acid [PMID 8892963, 9786419, 11139446, 15375546, 16413115, 34303791 and 1 more]; Aflatoxin B2 alpha [PMID 30157460]; Arsenic Trioxide [PMID 10673743, 11133770, 15688020, 16184197, 18941112]; BMS-453 [PMID 16289102]; Bisphenol A diglycidyl ether [PMID 12839938]; CGP 52608 [PMID 28238834]; Copper [PMID 30911355]; Oxadiazon [PMID 20143881]; Ro 41-5253 [PMID 25550158]; Rosiglitazone [PMID 15254749]; aflatoxin B1 [PMID 27153756, 30157460]; aldrin [PMID 15589975].
RARB is affected by all-trans-4-hydroxyretinoic acid [PMID 25492813]; all-trans-4-oxoretinoic acid [PMID 9786419, 17034753, 25492813]; all-trans-retinoic acid [PMID 7556191, 7864861, 8838863, 8892963, 9786419, 10600643 and 56 more]; all-trans-retinol [PMID 9786419, 12921748, 15754000, 16230703, 17034753, 30944279]; amsacrine [PMID 17608728]; arotinoid acid; asbestos [PMID 28722770]; atrazine [PMID 22378314, 36841081]; benzo[a]pyrene [PMID 27901495, 30157460]; benzo[a]pyrene diol epoxide I [PMID 20426865]; benzo[e]pyrene [PMID 30157460]; beta-carotene [PMID 17034753]; bexarotene [PMID 9006080, 17178900, 35483669]; bicalutamide [PMID 15790403]; butanal [PMID 26079696]; chelator [PMID 30911355]; ciglitazone [PMID 12839938]; cobalt dichloride [PMID 19320972]; dieldrin [PMID 15589975]; dorsomorphin [PMID 27188386]; doxorubicin [PMID 17608728]; endosulfan [PMID 15589975]; endrin [PMID 15589975]; entinostat [PMID 26272509, 27188386]; ethanol [PMID 11696672, 16098508, 28986285].
RARB is affected by fenhexamid [PMID 23436777]; fludioxonil [PMID 23436777]; folic acid [PMID 23219837]; genistein [PMID 22228119]; gold molecular entity [PMID 34973136]; hydralazine [PMID 15862127]; iron dichloride [PMID 35984750]; isotretinoin [PMID 17237267, 17486130, 19041696]; melphalan [PMID 22363485]; mercury dibromide [PMID 26272509, 27188386]; methapyrilene [PMID 30157460]; mitoxantrone [PMID 17608728]; nobiletin [PMID 33058988]; panobinostat [PMID 26272509, 27188386]; pentanal [PMID 26079696]; pesticide [PMID 28396702]; phenylmercury acetate [PMID 26272509, 27188386]; poly(I:C) [PMID 34303791]; quercetin [PMID 15309432]; quinolines [PMID 35483669]; rigosertib [PMID 22351695]; sunitinib [PMID 31533062]; tamibarotene [PMID 16289102, 27737899]; tangeretin [PMID 33058988]; tazarotene.
RARB is affected by tazarotenic acid; temozolomide [PMID 31758290]; tert-butyl hydroperoxide [PMID 12419474]; trichostatin A [PMID 12839938, 15959780, 21319187, 24935251]; triclosan [PMID 30510588]; triphenyl phosphate [PMID 25725299]; valproic acid [PMID 23179753, 24383497, 24935251, 29154799, 29501571]; vorinostat [PMID 16832676, 27188386]; zearalenone [PMID 28965971].
RARB is in a complex with DNMT3A; FOLR2; H3-4; H4C1; H4C11; H4C12; H4C13; H4C14; H4C15; H4C16; H4C2; H4C3; H4C4; H4C5; H4C6; H4C8; H4C9; IGFBP3; RBP1; RORA.